Organism: Rhodospirillum centenum SW
Source: RegPrecise 3
Regulator type: Transcription factor
Regulation mode: repressor
Size: 4 genes in 3 operons
Method: comparative genomics reconstruction; positions are relative to the first gene's start codon

Regulated operons:
- znuA3. Site: CAAATGTTATAATATAACGATCT at -70 (score 5.9). Genes: znuA3 (RC1_3161): Zinc ABC transporter, periplasmic-binding protein ZnuA.
- znuC3-znuB3. Site: AGATCGTTATATTATAACATTTG at -75 (score 5.8). Genes: znuC3 (RC1_3160): ABC-type Mn/Zn transport systems, ATPase component; znuB3 (RC1_3159): Zinc ABC transporter, inner membrane permease protein ZnuB.
- omr2. Site: GATACGTTATAACATCACGTACC at -65 (score 5.2). Genes: omr2 (RC1_3938): Predicted zinc-regulated TonB-dependent outer membrane transporter.

Regulon: Zur regulon
Biological process: Zinc homeostasis
Effector: Zinc ion, (Zn2+)
Regulator family: FUR
Regulator locus tag: RC1_0590
Regulog: Zur - Rhodospirillales
